Phosphatidylethanolamine Biosynthesis PE(9D5/9D3) (SMP0030361, PW031243)

Organism: Homo sapiens
Category: Metabolite Pathway / Metabolic

Summary
Phosphatidylethanolamines (PE) are a class of phospholipids that incorporate a phosphoric acid headgroup into a diacylglycerol backbone. They are the second most abundant phospholipid in eukaryotic cell membranes, and contrary to phosphatidylcholine, it is concentrated with phosphatidylserine in the cell membrane's inner leaflet. In Homo sapiens, there exist two phosphatidylethanolamine biosynthesis pathways. In the visualization, all enzymes that are dark green in colour are membrane-localized. The first pathway synthesizes phosphatidylethanolamine from ethanolamine via the Kennedy pathway. First, the cytosol-localized enzyme choline/ethanolamine kinase catalyzes the conversion of choline into phosphocholine. Second, choline-phosphate cytidylyltransferase, localized to the endoplasmic reticulum membrane, catalyzes the conversion of phosphocholine to CDP-choline. Last, choline/ethanolaminephosphotransferase catalyzes phosphatidylcholine biosynthesis from CDP-choline. It requires either magnesium or manganese ions as cofactors. Phosphatidylethanolamine is also synthesized from phosphatidylserine at the mitochondrial inner membrane by phosphatidylserine decarboxylase. Phosphatidylserine, itself, is synthesized using a base-exchange reaction with phosphatidylcholine. This reaction is catalyzed by phosphatidylserine synthase which is located in the endoplasmic reticulum membrane.

Steps
1. PC(9D5/9D3) + L-Serine => PS(9D5/9D3) + Choline; enzyme: Phosphatidylserine synthase 1 (PTDSS1); EC 2.7.8.-
2. PS(9D5/9D3) => PE(9D5/9D3) + Carbon dioxide; enzyme: Phosphatidylserine decarboxylase proenzyme (PISD)
3. Ethanolamine + Adenosine triphosphate => Adenosine diphosphate + Hydrogen Ion + O-Phosphoethanolamine; enzyme: Choline kinase alpha (CHKA); EC 2.7.1.82
4. Cytidine triphosphate + O-Phosphoethanolamine => CDP-Ethanolamine + Pyrophosphate; enzyme: Ethanolamine-phosphate cytidylyltransferase (PCYT2); EC 2.7.7.14
5. CDP-Ethanolamine + DG(9D5/9D3/0:0) => Cytidine monophosphate + PE(9D5/9D3); enzyme: Choline/ethanolaminephosphotransferase 1 (CEPT1)

Linked pathways
Phosphatidylcholine Biosynthesis via PC(9D5/9D3)

Proteins
Phosphatidylserine synthase 1 (PTDSS1, P48651); Phosphatidylserine decarboxylase proenzyme (PISD, Q9UG56); Ethanolamine-phosphate cytidylyltransferase (PCYT2, Q99447); Choline/ethanolaminephosphotransferase 1 (CEPT1, Q9Y6K0); Choline kinase alpha (CHKA, P35790)

Metabolites
Adenosine diphosphate; Adenosine triphosphate; CDP-Ethanolamine; Carbon dioxide; Choline; Cytidine monophosphate; Cytidine triphosphate; DG(9D5/9D3/0:0); Ethanolamine; Hydrogen Ion; L-Serine; O-Phosphoethanolamine; PC(9D5/9D3); PE(9D5/9D3); PS(9D5/9D3); Pyrophosphate

References
PMID 22791820, PMID 10893425, PMID 19915674, PMID 1618328, PMID 16554811, PMID 15489334, PMID 9083101, PMID 14702039